Receptor: AT2G41820
Organism: Arabidopsis thaliana

Ligands in cell-cell communication lists:
- PAP3 (Purple acid phosphatase 3): listed by PlantPhoneDB; from IntAct